Signaling by FLT3 ITD and TKD mutants

Organism: Homo sapiens
Source: Reactome R-HSA-9703648

Part of: FLT3 signaling in disease
Sub-pathways:
- STAT5 activation downstream of FLT3 ITD mutants

FLT3 is subject to internal tandem duplications (ITDs) of lengths varying from 3 to 1236 base pairs (Nakao et al, 1996; Kiyoi et al 1997, Meshinchi et al, 2008; reviewed in Kazi and Roonstrand, 2019). These ITDs are generally found in the juxtamembrane domain, or more rarely, the first tyrosine kinase domain (TKD) and disrupt the autoinhibitory loop of the receptor, constitutively activating it (Kiyoi et al, 2002; Griffith et al, 2004; reviewed in Lagunas-Rangel and Chavez-Valencia, 2017; Kazi and Roonstrand, 2019). FLT3 ITDs are found in ~25% of acute myeloid leukemias (AMLs) and represent the most frequent mutation of this cancer (reviewed in Kazi and Roonstrand, 2019, Klug et al, 2018)
At lower frequency, FLT3 is subject to activating point mutations (~7% of AML cases). These mutations tend to cluster in the TKD, with mutation of the activation loop residue D835 and the gatekeeper F691 residue the most common sites (Griffin et al, 2001; Jiang et al, 2004; reviewed in Kazi and Roonstrand, 2019).
FLT3 ITD and TKD mutants support cellular transformation through activation of downstream signaling pathways such as the MAP kinase, PI3K/AKT and STAT5 cascades. There is some debate about the extent to which the pathways activated by the ITD and TKD mutants are distinct, with some evidence that STAT5 signaling, in particular, is more characteristic of FLT3 ITD activation (Hayakawa et al, 2000; Choudhary et al, 2005; Grundler et al, 2005; Choudhary et al, 2007; Yoshimoto et al, 2009; Leischner et al, 2012; Janke et al, 2014; Marhall et al, 2018; reviewed in Chan, 2011; Kazi and Roonstrand, 2019).
PMID: 10698507, 8946930, 28470536, 17356133, 31066629, 21359601, 15769897, 22411868, 19808698, 15178581, 29372308, 24608088, 15718420, 11290575, 14984498, 9737679, 14759363, 29964125

Steps in order:

Step 1: Ligand-independent dimerization of FLT3 mutants
Mutations in FLT3 are common in acute myeloid leukemia, with internal tandem duplications in the juxtamembrane or kinase domain occurring in 25% of FLT3-positive AMLs, and missense mutations in the kinase domain occurring in 7-10% of cases (reviewed in Klug et al, 2018; Daver et al, 2019; Staudt et al, 2018). Mutant receptors support ligand-independent dimerization and result in constitutive activation and signaling (Kiyoi et al, 1998; Yamamoto et al, 2001; Clark et al, 2004; Zheng et al, 2004; Stirewalt et al, 2004; Jiang et al, 2004; Brandts et al, 2005; Schittenhelm et al, 2006; Reindl et al, 2006; Frohling et al, 2007; Breteinbeucher et al, 2009; Huang et al, 2016; reviewed in Klug et al, 2018; Staudt et al, 2018; Daver et al, 2019).
Equation: 2 FLT3 extracellular domain, kinase domain and juxtamembrane domain mutants => FLT3 extracellular domain, kinase domain and juxtamembrane domain mutant dimers
Location: plasma membrane
Where:
  FLT3 extracellular domain, kinase domain and juxtamembrane domain mutants = any of FLT3 S451F, juxtamembrane domain mutants of FLT3, kinase domain mutants of FLT3
  juxtamembrane domain mutants of FLT3 = any of FLT3 V592A, FLT3 F594L, FLT3 F590G Y591D, FLT3 V579A, FLT3 V592G, FLT3 Y591_V592insVDFREYEYDH, FLT3 Y597_E598insDEYFYVDFREY, FLT3 D600_L601insMGMGGECNPGRQ, FLT3 Y597_K602dup, FLT3 W603_E604insSSSDNEYFYVDFREYEYDLKW, FLT3 N609_L610insCSSDNEYFYVDFREYEYDLKWEFPREN, FLT3 F590_F605dup {Insertion of residues 590 to 605 at 606 from UniProt:P36888 FLT3}, FLT3 E598_Y599insGLVQVTGSSDNEYFYVDFREYE, FLT3 F612_G613insGYVDFREYEYDLKWEFRPRENLF, FLT3 L610_E611insCSSDNEYFYVDFREYEYDLKWEFPRENL, FLT3 Y599_D600insGLYVDFREYEY, FLT3 E598_Y599insFDFREYE, FLT3 Y599_G613dup, FLT3 R595_L601dup, FLT3 Y591_V592insVDFREDREHH, FLT3 F590_F605dup {Insertion of residues 590 to 605 at 589 from UniProt:P36888 FLT3}, FLT3 Y597_E598insDEDFYVDFREY, FLT3 V592_E598dup, FLT3 L601_L610dup, FLT3 E596_Y597insRTDFRE, FLT3 E611_F612insGDNEYFYVDFREYEYDLKWEFPRENLE, FLT3 V592D, FLT3 F594I, FLT3 F594S, FLT3 F594V, FLT3 V579E, FLT3 V579I, FLT3 V579L
  FLT3 Y591_V592insVDFREYEYDH: with Replacement of residues 591 to 592 by YVDFREYEYDHV
  FLT3 Y597_E598insDEYFYVDFREY: with Replacement of residues 597 to 598 by YDEYFYVDFREYE
  FLT3 D600_L601insMGMGGECNPGRQ: with Replacement of residues 600 to 601 by DMGMGGECNPGRQL
  FLT3 Y597_K602dup: with Insertion of residues 597 to 602 at 603 from UniProt:P36888 FLT3
  FLT3 W603_E604insSSSDNEYFYVDFREYEYDLKW: with Replacement of residues 603 to 604 by WSSSDNEYFYVDFREYEYDLKWE
  FLT3 N609_L610insCSSDNEYFYVDFREYEYDLKWEFPREN: with Replacement of residues 609 to 610 by NCSSDNEYFYVDFREYEYDLKWEFPRENL
  FLT3 E598_Y599insGLVQVTGSSDNEYFYVDFREYE: with Replacement of residues 598 to 599 by EGLVQVTGSSDNEYFYVDFREYEY
  FLT3 F612_G613insGYVDFREYEYDLKWEFRPRENLF: with Replacement of residues 612 to 613 by FGYVDFREYEYDLKWEFRPRENLFG
  FLT3 L610_E611insCSSDNEYFYVDFREYEYDLKWEFPRENL: with Replacement of residues 610 to 611 by LCSSDNEYFYVDFREYEYDLKWEFPRENLE
  FLT3 Y599_D600insGLYVDFREYEY: with Replacement of residues 599 to 600 by YGLYVDFREYEYD
  FLT3 E598_Y599insFDFREYE: with Replacement of residues 598 to 599 by EFDFREYEY
  FLT3 Y599_G613dup: with Insertion of residues 599 to 613 at 614 from UniProt:P36888 FLT3
  FLT3 R595_L601dup: with Insertion of residues 595 to 601 at 602 from UniProt:P36888 FLT3
  FLT3 Y591_V592insVDFREDREHH: with Replacement of residues 591 to 592 by YVDFRREDREHHV
  FLT3 Y597_E598insDEDFYVDFREY: with Replacement of residues 597 to 598 by YDEDFYVDFREYE
  FLT3 V592_E598dup: with Insertion of residues 592 to 598 at 599 from UniProt:P36888 FLT3
  FLT3 L601_L610dup: with Insertion of residues 601 to 610 at 611 from UniProt:P36888 FLT3
  FLT3 E596_Y597insRTDFRE: with Replacement of residues 596 to 597 by ERTDFREY
  FLT3 E611_F612insGDNEYFYVDFREYEYDLKWEFPRENLE: with Replacement of residues 610 to 611 by EGDNEYFYVDFREYEYDLKWEFPRENLEF
  kinase domain mutants of FLT3 = any of FLT3 D835E, FLT3 D835H, FLT3 D835N, FLT3 D835V, FLT3 D835Y, FLT3 I836delinsLD, FLT3 A627delinsEYEYDLKWEFPRENLEFGKVLGSGAFGKVMNA, FLT3 K663Q, FLT3 N841I, FLT3 D835A, FLT3 D835del, FLT3 I836del, FLT3 N676K, FLT3 F691L, FLT3 D839G, FLT3 Y842C, FLT3 D835G, FLT3 D835F, FLT3 K633N, FLT3 K633R, FLT3 N841H, FLT3 N841K, FLT3 N841T, FLT3 N841Y, FLT3 N676S, FLT3 N676T, FLT3 D839E, FLT3 D839H, FLT3 D839N, FLT3 F691V, FLT3 Y842H
  FLT3 I836delinsLD: with Replacement of residues 836 to 836 by LD
  FLT3 A627delinsEYEYDLKWEFPRENLEFGKVLGSGAFGKVMNA: with Replacement of residues 627 to 627 by EYEYDLKWEFPRENLEFGKVLGSGAFGKVMNA
  FLT3 D835del: with Deletion of residues 835 to 835
  FLT3 I836del: with Deletion of residues 836 to 836
  FLT3 extracellular domain, kinase domain and juxtamembrane domain mutant dimers = any of FLT3 S451F dimer, juxtamembrane domain mutant dimers of FLT3, kinase domain mutant dimers of FLT3
  FLT3 S451F dimer = complex of 2 FLT3 S451F
  juxtamembrane domain mutant dimers of FLT3 = any of FLT3 F590G Y591D dimer, FLT3 F594L dimer, FLT3 V579A dimer, FLT3 V592A dimer, FLT3 V592G dimer, FLT3 Y591_V592insVDFREYEYDH dimer, FLT3 Y597_E598insDEYFYVDFREY dimer, FLT3 D600_L601insMGMGGECNPGRQ dimer, FLT3 K602_W603insYEYDLK dimer, FLT3 W603_E604insSSSDNEYFYVDFREYEYDLKW dimer, FLT3 N609_L610insCSSDNEYFYVDFREYEYDLKWEFPREN dimer, FLT3 F590_F605dup dimer, FLT3 E598_Y599insGLVQVTGSSDNEYFYVDFREYE dimer, FLT3 F612_G613insCSSDNEYFYVDFREYEYDLKWEFPRENL dimer, FLT3 L610_E611insCSSDNEYFYVDFREYEYDLKWEFPRENL dimer, FLT3 Y599_D600insGLYVDFREYEY dimer, FLT3 E598_Y599insFDFREYE dimer, FLT3 Y599_G613dup dimer, FLT3 R595_L601dup dimer, FLT3 Y591_V592insVDFREDREHH dimer, FLT3 Y589_F590insFYVDFREYEYDLKWEF dimer, FLT3 E598_Y599insFYVDFREY dimer, FLT3 E598_Y599insVDFREYE dimer, FLT3 L610_E611insLKWEFPRENL dimer, FLT3 E596_Y597insRTDFRE dimer, FLT3 E611_F612insGDNEYFYVDFREYEYDLKWEFPRENLE dimer, FLT3 F594I dimer, FLT3 F594S dimer, FLT3 F594V dimer, FLT3 V579E dimer, FLT3 V579I dimer, FLT3 V579L dimer, FLT3 V592D dimer
  FLT3 F590G Y591D dimer = complex of 2 FLT3 F590G Y591D
  FLT3 F594L dimer = complex of 2 FLT3 F594L
  FLT3 V579A dimer = complex of 2 FLT3 V579A
  FLT3 V592A dimer = complex of 2 FLT3 V592A
  FLT3 V592G dimer = complex of 2 FLT3 V592G
  FLT3 Y591_V592insVDFREYEYDH dimer = complex of 2 FLT3 Y591_V592insVDFREYEYDH
  FLT3 Y597_E598insDEYFYVDFREY dimer = complex of 2 FLT3 Y597_E598insDEYFYVDFREY
  FLT3 D600_L601insMGMGGECNPGRQ dimer = complex of 2 FLT3 D600_L601insMGMGGECNPGRQ
  FLT3 K602_W603insYEYDLK dimer = complex of 2 FLT3 Y597_K602dup
  FLT3 W603_E604insSSSDNEYFYVDFREYEYDLKW dimer = complex of 2 FLT3 W603_E604insSSSDNEYFYVDFREYEYDLKW
  FLT3 N609_L610insCSSDNEYFYVDFREYEYDLKWEFPREN dimer = complex of 2 FLT3 N609_L610insCSSDNEYFYVDFREYEYDLKWEFPREN
  FLT3 F590_F605dup dimer = complex of 2 FLT3 F590_F605dup {Insertion of residues 590 to 605 at 606 from UniProt:P36888 FLT3}
  FLT3 E598_Y599insGLVQVTGSSDNEYFYVDFREYE dimer = complex of 2 FLT3 E598_Y599insGLVQVTGSSDNEYFYVDFREYE
  FLT3 F612_G613insCSSDNEYFYVDFREYEYDLKWEFPRENL dimer = complex of 2 FLT3 F612_G613insGYVDFREYEYDLKWEFRPRENLF
  FLT3 L610_E611insCSSDNEYFYVDFREYEYDLKWEFPRENL dimer = complex of 2 FLT3 L610_E611insCSSDNEYFYVDFREYEYDLKWEFPRENL
  FLT3 Y599_D600insGLYVDFREYEY dimer = complex of 2 FLT3 Y599_D600insGLYVDFREYEY
  FLT3 E598_Y599insFDFREYE dimer = complex of 2 FLT3 E598_Y599insFDFREYE
  FLT3 Y599_G613dup dimer = complex of 2 FLT3 Y599_G613dup
  FLT3 R595_L601dup dimer = complex of 2 FLT3 R595_L601dup
  FLT3 Y591_V592insVDFREDREHH dimer = complex of 2 FLT3 Y591_V592insVDFREDREHH
  FLT3 Y589_F590insFYVDFREYEYDLKWEF dimer = complex of 2 FLT3 F590_F605dup {Insertion of residues 590 to 605 at 589 from UniProt:P36888 FLT3}
  FLT3 E598_Y599insFYVDFREY dimer = complex of 2 FLT3 Y597_E598insDEDFYVDFREY
  FLT3 E598_Y599insVDFREYE dimer = complex of 2 FLT3 V592_E598dup
  FLT3 L610_E611insLKWEFPRENL dimer = complex of 2 FLT3 L601_L610dup
  FLT3 E596_Y597insRTDFRE dimer = complex of 2 FLT3 E596_Y597insRTDFRE
  FLT3 E611_F612insGDNEYFYVDFREYEYDLKWEFPRENLE dimer = complex of 2 FLT3 E611_F612insGDNEYFYVDFREYEYDLKWEFPRENLE
  FLT3 F594I dimer = complex of 2 FLT3 F594I
  FLT3 F594S dimer = complex of 2 FLT3 F594S
  FLT3 F594V dimer = complex of 2 FLT3 F594V
  FLT3 V579E dimer = complex of 2 FLT3 V579E
  FLT3 V579I dimer = complex of 2 FLT3 V579I
  FLT3 V579L dimer = complex of 2 FLT3 V579L
  FLT3 V592D dimer = complex of 2 FLT3 V592D
  kinase domain mutant dimers of FLT3 = any of FLT3 D835E dimer, FLT3 D835H dimer, FLT3 D835N dimer, FLT3 D835V dimer, FLT3 D835Y dimer, FLT3 I836LInsD dimer, FLT3 A627delinsEYEYDLKWEFPRENLEFGKVLGSGAFGKVMNA dimer, FLT3 K663Q dimer, FLT3 N841I dimer, FLT3 D835A dimer, FLT3 D835del dimer, FLT3 I836del dimer, FLT3 N676K dimer, FLT3 F691L dimer, FLT3 D839G dimer, FLT3 Y842C dimer, FLT3 D835G dimer, FLT3 D835F dimer, FLT3 K633N dimer, FLT3 K633R dimer, FLT3 N841H dimer, FLT3 N841K dimer, FLT3 N841T dimer, FLT3 N841Y dimer, FLT3 N676S dimer, FLT3 N676T dimer, FLT3 F691V dimer, FLT3 D839E dimer, FLT3 D839H dimer, FLT3 D839N dimer, FLT3 Y842H dimer
  FLT3 D835E dimer = complex of 2 FLT3 D835E
  FLT3 D835H dimer = complex of 2 FLT3 D835H
  FLT3 D835N dimer = complex of 2 FLT3 D835N
  FLT3 D835V dimer = complex of 2 FLT3 D835V
  FLT3 D835Y dimer = complex of 2 FLT3 D835Y
  FLT3 I836LInsD dimer = complex of 2 FLT3 I836delinsLD
  FLT3 A627delinsEYEYDLKWEFPRENLEFGKVLGSGAFGKVMNA dimer = complex of 2 FLT3 A627delinsEYEYDLKWEFPRENLEFGKVLGSGAFGKVMNA
  FLT3 K663Q dimer = complex of 2 FLT3 K663Q
  FLT3 N841I dimer = complex of 2 FLT3 N841I
  FLT3 D835A dimer = complex of 2 FLT3 D835A
  FLT3 D835del dimer = complex of 2 FLT3 D835del
  FLT3 I836del dimer = complex of 2 FLT3 I836del
  FLT3 N676K dimer = complex of 2 FLT3 N676K
  FLT3 F691L dimer = complex of 2 FLT3 F691L
  FLT3 D839G dimer = complex of 2 FLT3 D839G
  FLT3 Y842C dimer = complex of 2 FLT3 Y842C
  FLT3 D835G dimer = complex of 2 FLT3 D835G
  FLT3 D835F dimer = complex of 2 FLT3 D835F
  FLT3 K633N dimer = complex of 2 FLT3 K633N
  FLT3 K633R dimer = complex of 2 FLT3 K633R
  FLT3 N841H dimer = complex of 2 FLT3 N841H
  FLT3 N841K dimer = complex of 2 FLT3 N841K
  FLT3 N841T dimer = complex of 2 FLT3 N841T
  FLT3 N841Y dimer = complex of 2 FLT3 N841Y
  FLT3 N676S dimer = complex of 2 FLT3 N676S
  FLT3 N676T dimer = complex of 2 FLT3 N676T
  FLT3 F691V dimer = complex of 2 FLT3 F691V
  FLT3 D839E dimer = complex of 2 FLT3 D839E
  FLT3 D839H dimer = complex of 2 FLT3 D839H
  FLT3 D839N dimer = complex of 2 FLT3 D839N
  FLT3 Y842H dimer = complex of 2 FLT3 Y842H
PMID: 30651634, 16990784, 30332834, 15178581, 18068628, 18483393, 26891877, 12969963, 14984498, 9737679, 16410449, 11290608, 15256420, 29964125, 16266983
Followed by: step 2

Step 2: Constitutive phosphorylation of FLT3 mutants
Activating mutations in the juxtamembrane, kinase and extracellular regions of FLT3 lead to ligand-independent dimerization, trans-autophosphorylation and constitutive downstream signaling (Kiyoi et al, 1998; Yamamoto et al, 2001; Clark et al, 2004; Zheng et al, 2004; Stirewalt et al, 2004; Jiang et al, 2004; Schittenhelm et al, 2006; Reindl et al, 2006; Frohling et al, 2007; Breteinbeucher et al, 2009; Huang et al, 2016; reviewed in Klug et al, 2018; Staudt et al, 2018; Daver et al, 2019).
Equation: FLT3 extracellular domain, kinase domain and juxtamembrane domain mutant dimers [plasma membrane] + 12 ATP [cytosol] => 12 ADP [cytosol] + p-6Y FLT3 extracellular domain, kinase domain and juxtamembrane domain mutant dimers [plasma membrane]
Catalysed by: FLT3 extracellular domain, kinase domain and juxtamembrane domain mutant dimers [plasma membrane], protein tyrosine kinase activity (EC 2.7.10.2)
Where:
  p-6Y FLT3 extracellular domain, kinase domain and juxtamembrane domain mutant dimers = any of p-6Y FLT3 S451F dimer, p-6Y juxtamembrane domain mutant dimers of FLT3, p-6Y kinase domain mutant dimers of FLT3
  p-6Y FLT3 S451F dimer = complex of 2 p-6Y FLT3 S451F
  p-6Y FLT3 S451F: with O4'-phospho-L-tyrosine at 589, O4'-phospho-L-tyrosine at 591, O4'-phospho-L-tyrosine at 599, O4'-phospho-L-tyrosine at 768, O4'-phospho-L-tyrosine at 955, O4'-phospho-L-tyrosine at 969
  p-6Y juxtamembrane domain mutant dimers of FLT3 = any of p-6Y FLT3 F590G Y591D dimer, p-6Y FLT3 F594L dimer, p-6Y FLT3 V579A dimer, p-6Y FLT3 V592A dimer, p-6Y FLT3 V592G dimer, p-6Y FLT3 Y591_V592insVDFREYEYDH dimer, p-6Y FLT3 Y597_E598insDEYFYVDFREY dimer, p-6Y FLT3 D600_L601insMGMGGECNPGRQ dimer, p-6Y FLT3 K602_W603insYEYDLK dimer, p-6Y FLT3 W603_E604insSSSDNEYFYVDFREYEYDLKW dimer, p-6Y-FLT3 N609_L610insCSSDNEYFYVDFREYEYDLKWEFPREN dimer, p-6Y-FLT3 F590_F605dup dimer, p-6Y FLT3 E598_Y599insGLVQVTGSSDNEYFYVDFREYE dimer, p-6Y FLT3 F612_G613insCSSDNEYFYVDFREYEYDLKWEFPRENL dimer, p-6Y FLT3 L610_E611insC22DNEYFYVDFREYEYDLKWEFPRENL dimer, p-6Y FLT3 Y599_D600insGLYVDFREYEY dimer, p-6Y FLT3 E598_Y599insFDFREYE dimer, p-6Y-FLT3 Y599_G613dup dimer, p-6Y-FLT3 R595_L601dup dimer, p-6Y FLT3 Y591_V592insVDFREDREHH dimer, p-6Y FLT3 Y589_F590insFYVDFREYEYDLKWEF dimer, p-6Y FLT3 E598_Y599insFYVDFREY dimer, p-6Y FLT3 E598_Y599insVDFREYE dimer, p-6Y FLT3 L610_E611insLKWEFPRENL dimer, p-6Y FLT3 E596_Y597insRTDFRE dimer, p-6Y FLT3 E611_F612insGDNEYFYVDFREYEYDLKWEFPRENLE dimer, p-6Y FLT3 F594I dimer, p-6Y FLT3 F594S dimer, p-6Y FLT3 F594V dimer, p-6Y FLT3 V579E dimer, p-6Y FLT3 V579I dimer, p-6Y FLT3 V579L dimer, p-6Y FLT3 V592D dimer
  p-6Y FLT3 F590G Y591D dimer = complex of 2 p-6Y FLT3 F590G Y591D
  p-6Y FLT3 F590G Y591D: with O4'-phospho-L-tyrosine at 589, O4'-phospho-L-tyrosine at 591, O4'-phospho-L-tyrosine at 599, O4'-phospho-L-tyrosine at 768, O4'-phospho-L-tyrosine at 955, O4'-phospho-L-tyrosine at 969
  p-6Y FLT3 F594L dimer = complex of 2 p-6Y FLT3 F594L
  p-6Y FLT3 F594L: with O4'-phospho-L-tyrosine at 589, O4'-phospho-L-tyrosine at 591, O4'-phospho-L-tyrosine at 599, O4'-phospho-L-tyrosine at 768, O4'-phospho-L-tyrosine at 955, O4'-phospho-L-tyrosine at 969
  p-6Y FLT3 V579A dimer = complex of 2 p-6Y FLT3 V579A
  p-6Y FLT3 V579A: with O4'-phospho-L-tyrosine at 589, O4'-phospho-L-tyrosine at 591, O4'-phospho-L-tyrosine at 599, O4'-phospho-L-tyrosine at 768, O4'-phospho-L-tyrosine at 955, O4'-phospho-L-tyrosine at 969
  p-6Y FLT3 V592A dimer = complex of 2 p-6Y FLT3 V592A
  p-6Y FLT3 V592A: with O4'-phospho-L-tyrosine at 589, O4'-phospho-L-tyrosine at 591, O4'-phospho-L-tyrosine at 599, O4'-phospho-L-tyrosine at 768, O4'-phospho-L-tyrosine at 955, O4'-phospho-L-tyrosine at 969
  p-6Y FLT3 V592G dimer = complex of 2 p-6Y FLT3 V592G
  p-6Y FLT3 V592G: with O4'-phospho-L-tyrosine at 589, O4'-phospho-L-tyrosine at 591, O4'-phospho-L-tyrosine at 599, O4'-phospho-L-tyrosine at 768, O4'-phospho-L-tyrosine at 955, O4'-phospho-L-tyrosine at 969
  p-6Y FLT3 Y591_V592insVDFREYEYDH dimer = complex of 2 p-6Y-FLT3 Y591_V592insVDFREYEYDH
  p-6Y-FLT3 Y591_V592insVDFREYEYDH: with Replacement of residues 591 to 592 by YVDFREYEYDHV, O4'-phospho-L-tyrosine at 589, O4'-phospho-L-tyrosine at 591, O4'-phospho-L-tyrosine at 599, O4'-phospho-L-tyrosine at 768, O4'-phospho-L-tyrosine at 955, O4'-phospho-L-tyrosine at 969
  p-6Y FLT3 Y597_E598insDEYFYVDFREY dimer = complex of 2 p-6Y-FLT3 Y597_E598insDEYFYVDFREY
  p-6Y-FLT3 Y597_E598insDEYFYVDFREY: with Replacement of residues 597 to 598 by YDEYFYVDFREYE, O4'-phospho-L-tyrosine at 589, O4'-phospho-L-tyrosine at 591, O4'-phospho-L-tyrosine at 599, O4'-phospho-L-tyrosine at 768, O4'-phospho-L-tyrosine at 955, O4'-phospho-L-tyrosine at 969
  p-6Y FLT3 D600_L601insMGMGGECNPGRQ dimer = complex of 2 p-6Y-FLT3 D600_L601insMGMGGECNPGRQ
  p-6Y-FLT3 D600_L601insMGMGGECNPGRQ: with Replacement of residues 600 to 601 by DMGMGGECNPGRQL, O4'-phospho-L-tyrosine at 589, O4'-phospho-L-tyrosine at 591, O4'-phospho-L-tyrosine at 599, O4'-phospho-L-tyrosine at 768, O4'-phospho-L-tyrosine at 955, O4'-phospho-L-tyrosine at 969
  p-6Y FLT3 K602_W603insYEYDLK dimer = complex of 2 p-6Y-FLT3 Y597_K602dup
  p-6Y-FLT3 Y597_K602dup: with Insertion of residues 597 to 602 at 603 from UniProt:P36888 FLT3, O4'-phospho-L-tyrosine at 589, O4'-phospho-L-tyrosine at 591, O4'-phospho-L-tyrosine at 599, O4'-phospho-L-tyrosine at 768, O4'-phospho-L-tyrosine at 955, O4'-phospho-L-tyrosine at 969
  p-6Y FLT3 W603_E604insSSSDNEYFYVDFREYEYDLKW dimer = complex of 2 p-6Y-FLT3 W603_E604insSSSDNEYFYVDFREYEYDLKW
  p-6Y-FLT3 W603_E604insSSSDNEYFYVDFREYEYDLKW: with Replacement of residues 603 to 604 by WSSSDNEYFYVDFREYEYDLKWE, O4'-phospho-L-tyrosine at 589, O4'-phospho-L-tyrosine at 591, O4'-phospho-L-tyrosine at 599, O4'-phospho-L-tyrosine at 768, O4'-phospho-L-tyrosine at 955, O4'-phospho-L-tyrosine at 969
  p-6Y-FLT3 N609_L610insCSSDNEYFYVDFREYEYDLKWEFPREN dimer = complex of 2 p-6Y-FLT3 N609_L610insCSSDNEYFYVDFREYEYDLKWEFPREN
  p-6Y-FLT3 N609_L610insCSSDNEYFYVDFREYEYDLKWEFPREN: with Replacement of residues 609 to 610 by NCSSDNEYFYVDFREYEYDLKWEFPRENL, O4'-phospho-L-tyrosine at 589, O4'-phospho-L-tyrosine at 591, O4'-phospho-L-tyrosine at 599, O4'-phospho-L-tyrosine at 768, O4'-phospho-L-tyrosine at 955, O4'-phospho-L-tyrosine at 969
  p-6Y-FLT3 F590_F605dup dimer = complex of 2 p-6Y-FLT3 F590_F605dup {Insertion of residues 590 to 605 at 606 from UniProt:P36888 FLT3, O4'-phospho-L-tyrosine at 589, O4'-phospho-L-tyrosine at 591, O4'-phospho-L-tyrosine at 599, O4'-phospho-L-tyrosine at 768, O4'-phospho-L-tyrosine at 955, O4'-phospho-L-tyrosine at 969}
  p-6Y FLT3 E598_Y599insGLVQVTGSSDNEYFYVDFREYE dimer = complex of 2 p-6Y-FLT3 E598_Y599insGLVQVTGSSDNEYFYVDFREYE
  p-6Y-FLT3 E598_Y599insGLVQVTGSSDNEYFYVDFREYE: with Replacement of residues 598 to 599 by EGLVQVTGSSDNEYFYVDFREYEY, O4'-phospho-L-tyrosine at 589, O4'-phospho-L-tyrosine at 591, O4'-phospho-L-tyrosine at 599, O4'-phospho-L-tyrosine at 768, O4'-phospho-L-tyrosine at 955, O4'-phospho-L-tyrosine at 969
  p-6Y FLT3 F612_G613insCSSDNEYFYVDFREYEYDLKWEFPRENL dimer = complex of 2 p-6Y-FLT3-F612_G613insGYVDFREYEYDLKWEFRPRENLF
  p-6Y-FLT3-F612_G613insGYVDFREYEYDLKWEFRPRENLF: with Replacement of residues 612 to 613 by FGYVDFREYEYDLKWEFRPRENLFG, O4'-phospho-L-tyrosine at 589, O4'-phospho-L-tyrosine at 591, O4'-phospho-L-tyrosine at 599, O4'-phospho-L-tyrosine at 768, O4'-phospho-L-tyrosine at 955, O4'-phospho-L-tyrosine at 969
  p-6Y FLT3 L610_E611insC22DNEYFYVDFREYEYDLKWEFPRENL dimer = complex of 2 p-6Y-FLT3 L610_E611insCSSDNEYFYVDFREYEYDLKWEFPRENL
  p-6Y-FLT3 L610_E611insCSSDNEYFYVDFREYEYDLKWEFPRENL: with Replacement of residues 610 to 611 by LCSSDNEYFYVDFREYEYDLKWEFPRENLE, O4'-phospho-L-tyrosine at 589, O4'-phospho-L-tyrosine at 591, O4'-phospho-L-tyrosine at 599, O4'-phospho-L-tyrosine at 768, O4'-phospho-L-tyrosine at 955, O4'-phospho-L-tyrosine at 969
  p-6Y FLT3 Y599_D600insGLYVDFREYEY dimer = complex of 2 p-6Y-FLT3 Y599_D600insGLYVDFREYEY
  p-6Y-FLT3 Y599_D600insGLYVDFREYEY: with Replacement of residues 599 to 600 by YGLYVDFREYEYD, O4'-phospho-L-tyrosine at 589, O4'-phospho-L-tyrosine at 591, O4'-phospho-L-tyrosine at 599, O4'-phospho-L-tyrosine at 768, O4'-phospho-L-tyrosine at 955, O4'-phospho-L-tyrosine at 969
  p-6Y FLT3 E598_Y599insFDFREYE dimer = complex of 2 p-6Y-FLT3 E598_Y599insFDFREYE
  p-6Y-FLT3 E598_Y599insFDFREYE: with Replacement of residues 598 to 599 by EFDFREYEY, O4'-phospho-L-tyrosine at 589, O4'-phospho-L-tyrosine at 591, O4'-phospho-L-tyrosine at 599, O4'-phospho-L-tyrosine at 768, O4'-phospho-L-tyrosine at 955, O4'-phospho-L-tyrosine at 969
  p-6Y-FLT3 Y599_G613dup dimer = complex of 2 p-6Y-FLT3 Y599_G613dup
  p-6Y-FLT3 Y599_G613dup: with Insertion of residues 599 to 613 at 614 from UniProt:P36888 FLT3, O4'-phospho-L-tyrosine at 589, O4'-phospho-L-tyrosine at 591, O4'-phospho-L-tyrosine at 599, O4'-phospho-L-tyrosine at 768, O4'-phospho-L-tyrosine at 955, O4'-phospho-L-tyrosine at 969
  p-6Y-FLT3 R595_L601dup dimer = complex of 2 p-6Y-FLT3 R595_L601dup
  p-6Y-FLT3 R595_L601dup: with O4'-phospho-L-tyrosine at 589, O4'-phospho-L-tyrosine at 591, O4'-phospho-L-tyrosine at 599, O4'-phospho-L-tyrosine at 768, O4'-phospho-L-tyrosine at 955, O4'-phospho-L-tyrosine at 969, Insertion of residues 595 to 601 at 602 from UniProt:P36888 FLT3
  p-6Y FLT3 Y591_V592insVDFREDREHH dimer = complex of 2 p-6Y-FLT3 Y591_V592insVDFREDREHH
  p-6Y-FLT3 Y591_V592insVDFREDREHH: with O4'-phospho-L-tyrosine at 589, O4'-phospho-L-tyrosine at 591, O4'-phospho-L-tyrosine at 599, O4'-phospho-L-tyrosine at 768, O4'-phospho-L-tyrosine at 955, O4'-phospho-L-tyrosine at 969, Replacement of residues 591 to 592 by YVDFRREDREHHV
  p-6Y FLT3 Y589_F590insFYVDFREYEYDLKWEF dimer = complex of 2 p-6Y-FLT3 F590_F605dup {Insertion of residues 590 to 605 at 589 from UniProt:P36888 FLT3, O4'-phospho-L-tyrosine at 589, O4'-phospho-L-tyrosine at 591, O4'-phospho-L-tyrosine at 599, O4'-phospho-L-tyrosine at 768, O4'-phospho-L-tyrosine at 955, O4'-phospho-L-tyrosine at 969}
  p-6Y FLT3 E598_Y599insFYVDFREY dimer = complex of 2 p-6Y-FLT3 Y597_E598insDEDFYVDFREY
  p-6Y-FLT3 Y597_E598insDEDFYVDFREY: with Replacement of residues 597 to 598 by YDEDFYVDFREYE, O4'-phospho-L-tyrosine at 589, O4'-phospho-L-tyrosine at 591, O4'-phospho-L-tyrosine at 599, O4'-phospho-L-tyrosine at 768, O4'-phospho-L-tyrosine at 955, O4'-phospho-L-tyrosine at 969
  p-6Y FLT3 E598_Y599insVDFREYE dimer = complex of 2 p-6Y-FLT3 V592_E598dup
  p-6Y-FLT3 V592_E598dup: with Insertion of residues 592 to 598 at 599 from UniProt:P36888 FLT3, O4'-phospho-L-tyrosine at 589, O4'-phospho-L-tyrosine at 591, O4'-phospho-L-tyrosine at 599, O4'-phospho-L-tyrosine at 768, O4'-phospho-L-tyrosine at 955, O4'-phospho-L-tyrosine at 969
  p-6Y FLT3 L610_E611insLKWEFPRENL dimer = complex of 2 p-6Y-FLT3 L601_L610dup
  p-6Y-FLT3 L601_L610dup: with Insertion of residues 601 to 610 at 611 from UniProt:P36888 FLT3, O4'-phospho-L-tyrosine at 589, O4'-phospho-L-tyrosine at 591, O4'-phospho-L-tyrosine at 599, O4'-phospho-L-tyrosine at 768, O4'-phospho-L-tyrosine at 955, O4'-phospho-L-tyrosine at 969
  p-6Y FLT3 E596_Y597insRTDFRE dimer = complex of 2 p-6Y-FLT3 E596_Y597insRTDFRE
  p-6Y-FLT3 E596_Y597insRTDFRE: with Replacement of residues 596 to 597 by ERTDFREY, O4'-phospho-L-tyrosine at 589, O4'-phospho-L-tyrosine at 591, O4'-phospho-L-tyrosine at 599, O4'-phospho-L-tyrosine at 768, O4'-phospho-L-tyrosine at 955, O4'-phospho-L-tyrosine at 969
  p-6Y FLT3 E611_F612insGDNEYFYVDFREYEYDLKWEFPRENLE dimer = complex of 2 p-6Y FLT3 E611_F612insGDNEYFYVDFREYEYDLKWEFPRENLE
  p-6Y FLT3 E611_F612insGDNEYFYVDFREYEYDLKWEFPRENLE: with Replacement of residues 610 to 611 by EGDNEYFYVDFREYEYDLKWEFPRENLEF, O4'-phospho-L-tyrosine at 589, O4'-phospho-L-tyrosine at 591, O4'-phospho-L-tyrosine at 599, O4'-phospho-L-tyrosine at 768, O4'-phospho-L-tyrosine at 955, O4'-phospho-L-tyrosine at 969
  p-6Y FLT3 F594I dimer = complex of 2 p-6Y FLT3 F594I
  p-6Y FLT3 F594I: with O4'-phospho-L-tyrosine at 589, O4'-phospho-L-tyrosine at 591, O4'-phospho-L-tyrosine at 599, O4'-phospho-L-tyrosine at 768, O4'-phospho-L-tyrosine at 955, O4'-phospho-L-tyrosine at 969
  p-6Y FLT3 F594S dimer = complex of 2 p-6Y FLT3 F594S
  p-6Y FLT3 F594S: with O4'-phospho-L-tyrosine at 589, O4'-phospho-L-tyrosine at 591, O4'-phospho-L-tyrosine at 599, O4'-phospho-L-tyrosine at 768, O4'-phospho-L-tyrosine at 955, O4'-phospho-L-tyrosine at 969
  p-6Y FLT3 F594V dimer = complex of 2 p-6Y FLT3 F594V
  p-6Y FLT3 F594V: with O4'-phospho-L-tyrosine at 589, O4'-phospho-L-tyrosine at 591, O4'-phospho-L-tyrosine at 599, O4'-phospho-L-tyrosine at 768, O4'-phospho-L-tyrosine at 955, O4'-phospho-L-tyrosine at 969
  p-6Y FLT3 V579E dimer = complex of 2 p-6Y FLT3 V579E
  p-6Y FLT3 V579E: with O4'-phospho-L-tyrosine at 589, O4'-phospho-L-tyrosine at 591, O4'-phospho-L-tyrosine at 599, O4'-phospho-L-tyrosine at 768, O4'-phospho-L-tyrosine at 955, O4'-phospho-L-tyrosine at 969
  p-6Y FLT3 V579I dimer = complex of 2 p-6Y FLT3 V579I
  p-6Y FLT3 V579I: with O4'-phospho-L-tyrosine at 589, O4'-phospho-L-tyrosine at 591, O4'-phospho-L-tyrosine at 599, O4'-phospho-L-tyrosine at 768, O4'-phospho-L-tyrosine at 955, O4'-phospho-L-tyrosine at 969
  p-6Y FLT3 V579L dimer = complex of 2 p-6Y FLT3 V579L
  p-6Y FLT3 V579L: with O4'-phospho-L-tyrosine at 589, O4'-phospho-L-tyrosine at 591, O4'-phospho-L-tyrosine at 599, O4'-phospho-L-tyrosine at 768, O4'-phospho-L-tyrosine at 955, O4'-phospho-L-tyrosine at 969
  p-6Y FLT3 V592D dimer = complex of 2 p-6Y FLT3 V592D
  p-6Y FLT3 V592D: with O4'-phospho-L-tyrosine at 589, O4'-phospho-L-tyrosine at 591, O4'-phospho-L-tyrosine at 599, O4'-phospho-L-tyrosine at 768, O4'-phospho-L-tyrosine at 955, O4'-phospho-L-tyrosine at 969
  p-6Y kinase domain mutant dimers of FLT3 = any of p-6Y FLT3 D835E dimer, p-6Y FLT3 D835H dimer, p-6Y FLT3 D835N dimer, p-6Y FLT3 D835V dimer, p-6Y FLT3 D835Y dimer, p-6Y FLT3 I836LInsD dimer, p-6Y FLT3 A627delinsEYEYDLKWEFPRENLEFGKVLGSGAFGKVMNA dimer, p-6Y FLT3 K663Q dimer, p-6Y FLT3 N841I dimer, p-6Y FLT3 D835A dimer, p-6Y FLT3 D835del dimer, p-6Y FLT3 I836del dimer, p-6Y FLT3 N676K dimer, p-6Y FLT3 F691L dimer, p-6Y FLT3 D839G dimer, p-6Y FLT3 Y842C dimer, p-6Y FLT3 D835G dimer, p-6Y FLT3 D835F dimer, p-6Y FLT3 K633N dimer, p-6Y FLT3 K633R dimer, p-6Y FLT3 N841H dimer, p-6Y FLT3 N841K dimer, p-6Y FLT3 N841T dimer, p-6Y FLT3 N841Y dimer, p-6Y FLT3 N676S dimer, p-6Y FLT3 N676T dimer, p-6Y FLT3 F691V dimer, p-6Y FLT3 D839E dimer, p-6Y FLT3 D839H dimer, p-6Y FLT3 D839N dimer, p-6Y FLT3 Y842H dimer
  p-6Y FLT3 D835E dimer = complex of 2 p-6Y FLT3 D835E
  p-6Y FLT3 D835E: with O4'-phospho-L-tyrosine at 589, O4'-phospho-L-tyrosine at 591, O4'-phospho-L-tyrosine at 599, O4'-phospho-L-tyrosine at 768, O4'-phospho-L-tyrosine at 955, O4'-phospho-L-tyrosine at 969
  p-6Y FLT3 D835H dimer = complex of 2 p-6Y FLT3 D835H
  p-6Y FLT3 D835H: with O4'-phospho-L-tyrosine at 589, O4'-phospho-L-tyrosine at 591, O4'-phospho-L-tyrosine at 599, O4'-phospho-L-tyrosine at 768, O4'-phospho-L-tyrosine at 955, O4'-phospho-L-tyrosine at 969
  p-6Y FLT3 D835N dimer = complex of 2 p-6Y FLT3 D835N
  p-6Y FLT3 D835N: with O4'-phospho-L-tyrosine at 589, O4'-phospho-L-tyrosine at 591, O4'-phospho-L-tyrosine at 599, O4'-phospho-L-tyrosine at 768, O4'-phospho-L-tyrosine at 955, O4'-phospho-L-tyrosine at 969
  p-6Y FLT3 D835V dimer = complex of 2 p-6Y FLT3 D835V
  p-6Y FLT3 D835V: with O4'-phospho-L-tyrosine at 589, O4'-phospho-L-tyrosine at 591, O4'-phospho-L-tyrosine at 599, O4'-phospho-L-tyrosine at 768, O4'-phospho-L-tyrosine at 955, O4'-phospho-L-tyrosine at 969
  p-6Y FLT3 D835Y dimer = complex of 2 p-6Y FLT3 D835Y
  p-6Y FLT3 D835Y: with O4'-phospho-L-tyrosine at 589, O4'-phospho-L-tyrosine at 591, O4'-phospho-L-tyrosine at 599, O4'-phospho-L-tyrosine at 768, O4'-phospho-L-tyrosine at 955, O4'-phospho-L-tyrosine at 969
  p-6Y FLT3 I836LInsD dimer = complex of 2 p-6Y-FLT3 I836delinsLD
  p-6Y-FLT3 I836delinsLD: with Replacement of residues 836 to 836 by LD, O4'-phospho-L-tyrosine at 589, O4'-phospho-L-tyrosine at 591, O4'-phospho-L-tyrosine at 599, O4'-phospho-L-tyrosine at 768, O4'-phospho-L-tyrosine at 955, O4'-phospho-L-tyrosine at 969
  p-6Y FLT3 A627delinsEYEYDLKWEFPRENLEFGKVLGSGAFGKVMNA dimer = complex of 2 p-6Y-FLT3 A627delinsEYEYDLKWEFPRENLEFGKVLGSGAFGKVMNA
  p-6Y-FLT3 A627delinsEYEYDLKWEFPRENLEFGKVLGSGAFGKVMNA: with Replacement of residues 627 to 627 by EYEYDLKWEFPRENLEFGKVLGSGAFGKVMNA, O4'-phospho-L-tyrosine at 589, O4'-phospho-L-tyrosine at 591, O4'-phospho-L-tyrosine at 599, O4'-phospho-L-tyrosine at 768, O4'-phospho-L-tyrosine at 955, O4'-phospho-L-tyrosine at 969
  p-6Y FLT3 K663Q dimer = complex of 2 p-6Y FLT3 K663Q
  p-6Y FLT3 K663Q: with O4'-phospho-L-tyrosine at 589, O4'-phospho-L-tyrosine at 591, O4'-phospho-L-tyrosine at 599, O4'-phospho-L-tyrosine at 768, O4'-phospho-L-tyrosine at 955, O4'-phospho-L-tyrosine at 969
  p-6Y FLT3 N841I dimer = complex of 2 p-6Y FLT3 N841I
  p-6Y FLT3 N841I: with O4'-phospho-L-tyrosine at 589, O4'-phospho-L-tyrosine at 591, O4'-phospho-L-tyrosine at 599, O4'-phospho-L-tyrosine at 768, O4'-phospho-L-tyrosine at 955, O4'-phospho-L-tyrosine at 969
  p-6Y FLT3 D835A dimer = complex of 2 p-6Y FLT3 D835A
  p-6Y FLT3 D835A: with O4'-phospho-L-tyrosine at 589, O4'-phospho-L-tyrosine at 591, O4'-phospho-L-tyrosine at 599, O4'-phospho-L-tyrosine at 768, O4'-phospho-L-tyrosine at 955, O4'-phospho-L-tyrosine at 969
  p-6Y FLT3 D835del dimer = complex of 2 p-6Y FLT3 D835del
  p-6Y FLT3 D835del: with Deletion of residues 835 to 835, O4'-phospho-L-tyrosine at 589, O4'-phospho-L-tyrosine at 591, O4'-phospho-L-tyrosine at 599, O4'-phospho-L-tyrosine at 768, O4'-phospho-L-tyrosine at 955, O4'-phospho-L-tyrosine at 969
  p-6Y FLT3 I836del dimer = complex of 2 p-6Y FLT3 I836del
  p-6Y FLT3 I836del: with O4'-phospho-L-tyrosine at 589, O4'-phospho-L-tyrosine at 591, O4'-phospho-L-tyrosine at 599, O4'-phospho-L-tyrosine at 768, O4'-phospho-L-tyrosine at 955, O4'-phospho-L-tyrosine at 969, Deletion of residues 836 to 836
  p-6Y FLT3 N676K dimer = complex of 2 p-6Y FLT3 N676K
  p-6Y FLT3 N676K: with O4'-phospho-L-tyrosine at 589, O4'-phospho-L-tyrosine at 591, O4'-phospho-L-tyrosine at 599, O4'-phospho-L-tyrosine at 768, O4'-phospho-L-tyrosine at 955, O4'-phospho-L-tyrosine at 969
  p-6Y FLT3 F691L dimer = complex of 2 p-6Y FLT3 F691L
  p-6Y FLT3 F691L: with O4'-phospho-L-tyrosine at 589, O4'-phospho-L-tyrosine at 591, O4'-phospho-L-tyrosine at 599, O4'-phospho-L-tyrosine at 768, O4'-phospho-L-tyrosine at 955, O4'-phospho-L-tyrosine at 969
  p-6Y FLT3 D839G dimer = complex of 2 p-6Y FLT3 D839G
  p-6Y FLT3 D839G: with O4'-phospho-L-tyrosine at 589, O4'-phospho-L-tyrosine at 591, O4'-phospho-L-tyrosine at 599, O4'-phospho-L-tyrosine at 768, O4'-phospho-L-tyrosine at 955, O4'-phospho-L-tyrosine at 969
  p-6Y FLT3 Y842C dimer = complex of 2 p-6Y FLT3 Y842C
  p-6Y FLT3 Y842C: with O4'-phospho-L-tyrosine at 589, O4'-phospho-L-tyrosine at 591, O4'-phospho-L-tyrosine at 599, O4'-phospho-L-tyrosine at 768, O4'-phospho-L-tyrosine at 955, O4'-phospho-L-tyrosine at 969
  p-6Y FLT3 D835G dimer = complex of 2 p-6Y FLT3 D835G
  p-6Y FLT3 D835G: with O4'-phospho-L-tyrosine at 589, O4'-phospho-L-tyrosine at 591, O4'-phospho-L-tyrosine at 599, O4'-phospho-L-tyrosine at 768, O4'-phospho-L-tyrosine at 955, O4'-phospho-L-tyrosine at 969
  p-6Y FLT3 D835F dimer = complex of 2 p-6Y FLT3 D835F
  p-6Y FLT3 D835F: with O4'-phospho-L-tyrosine at 589, O4'-phospho-L-tyrosine at 591, O4'-phospho-L-tyrosine at 599, O4'-phospho-L-tyrosine at 768, O4'-phospho-L-tyrosine at 955, O4'-phospho-L-tyrosine at 969
  p-6Y FLT3 K633N dimer = complex of 2 p-6Y FLT3 K633N
  p-6Y FLT3 K633N: with O4'-phospho-L-tyrosine at 589, O4'-phospho-L-tyrosine at 591, O4'-phospho-L-tyrosine at 599, O4'-phospho-L-tyrosine at 768, O4'-phospho-L-tyrosine at 955, O4'-phospho-L-tyrosine at 969
  p-6Y FLT3 K633R dimer = complex of 2 p-6Y FLT3 K633R
  p-6Y FLT3 K633R: with O4'-phospho-L-tyrosine at 589, O4'-phospho-L-tyrosine at 591, O4'-phospho-L-tyrosine at 599, O4'-phospho-L-tyrosine at 768, O4'-phospho-L-tyrosine at 955, O4'-phospho-L-tyrosine at 969
  p-6Y FLT3 N841H dimer = complex of 2 p-6Y FLT3 N841H
  p-6Y FLT3 N841H: with O4'-phospho-L-tyrosine at 589, O4'-phospho-L-tyrosine at 591, O4'-phospho-L-tyrosine at 599, O4'-phospho-L-tyrosine at 768, O4'-phospho-L-tyrosine at 955, O4'-phospho-L-tyrosine at 969
  p-6Y FLT3 N841K dimer = complex of 2 p-6Y FLT3 N841K
  p-6Y FLT3 N841K: with O4'-phospho-L-tyrosine at 589, O4'-phospho-L-tyrosine at 591, O4'-phospho-L-tyrosine at 599, O4'-phospho-L-tyrosine at 768, O4'-phospho-L-tyrosine at 955, O4'-phospho-L-tyrosine at 969
  p-6Y FLT3 N841T dimer = complex of 2 p-6Y FLT3 N841T
  p-6Y FLT3 N841T: with O4'-phospho-L-tyrosine at 589, O4'-phospho-L-tyrosine at 591, O4'-phospho-L-tyrosine at 599, O4'-phospho-L-tyrosine at 768, O4'-phospho-L-tyrosine at 955, O4'-phospho-L-tyrosine at 969
  p-6Y FLT3 N841Y dimer = complex of 2 p-6Y FLT3 N841Y
  p-6Y FLT3 N841Y: with O4'-phospho-L-tyrosine at 589, O4'-phospho-L-tyrosine at 591, O4'-phospho-L-tyrosine at 599, O4'-phospho-L-tyrosine at 768, O4'-phospho-L-tyrosine at 955, O4'-phospho-L-tyrosine at 969
  p-6Y FLT3 N676S dimer = complex of 2 p-6Y FLT3 N676S
  p-6Y FLT3 N676S: with O4'-phospho-L-tyrosine at 589, O4'-phospho-L-tyrosine at 591, O4'-phospho-L-tyrosine at 599, O4'-phospho-L-tyrosine at 768, O4'-phospho-L-tyrosine at 955, O4'-phospho-L-tyrosine at 969
  p-6Y FLT3 N676T dimer = complex of 2 p-6Y FLT3 N676T
  p-6Y FLT3 N676T: with O4'-phospho-L-tyrosine at 589, O4'-phospho-L-tyrosine at 591, O4'-phospho-L-tyrosine at 599, O4'-phospho-L-tyrosine at 768, O4'-phospho-L-tyrosine at 955, O4'-phospho-L-tyrosine at 969
  p-6Y FLT3 F691V dimer = complex of 2 p-6Y FLT3 F691V
  p-6Y FLT3 F691V: with O4'-phospho-L-tyrosine at 589, O4'-phospho-L-tyrosine at 591, O4'-phospho-L-tyrosine at 599, O4'-phospho-L-tyrosine at 768, O4'-phospho-L-tyrosine at 955, O4'-phospho-L-tyrosine at 969
  p-6Y FLT3 D839E dimer = complex of 2 p-6Y FLT3 D839E
  p-6Y FLT3 D839E: with O4'-phospho-L-tyrosine at 589, O4'-phospho-L-tyrosine at 591, O4'-phospho-L-tyrosine at 599, O4'-phospho-L-tyrosine at 768, O4'-phospho-L-tyrosine at 955, O4'-phospho-L-tyrosine at 969
  p-6Y FLT3 D839H dimer = complex of 2 p-6Y FLT3 D839H
  p-6Y FLT3 D839H: with O4'-phospho-L-tyrosine at 589, O4'-phospho-L-tyrosine at 591, O4'-phospho-L-tyrosine at 599, O4'-phospho-L-tyrosine at 768, O4'-phospho-L-tyrosine at 955, O4'-phospho-L-tyrosine at 969
  p-6Y FLT3 D839N dimer = complex of 2 p-6Y FLT3 D839N
  p-6Y FLT3 D839N: with O4'-phospho-L-tyrosine at 589, O4'-phospho-L-tyrosine at 591, O4'-phospho-L-tyrosine at 599, O4'-phospho-L-tyrosine at 768, O4'-phospho-L-tyrosine at 955, O4'-phospho-L-tyrosine at 969
  p-6Y FLT3 Y842H dimer = complex of 2 p-6Y FLT3 Y842H
  p-6Y FLT3 Y842H: with O4'-phospho-L-tyrosine at 589, O4'-phospho-L-tyrosine at 591, O4'-phospho-L-tyrosine at 599, O4'-phospho-L-tyrosine at 768, O4'-phospho-L-tyrosine at 955, O4'-phospho-L-tyrosine at 969
PMID: 30651634, 16990784, 30332834, 15178581, 18068628, 18483393, 26891877, 12969963, 14984498, 9737679, 16410449, 11290608, 15256420, 29964125, 16266983
Followed by: step 3

Step 3: FLT3 mutant dimers bind GRB2
FLT3 mutants signal to the RAS ERK, the PI3K and the STAT pathways through recruitment of GRB2, as is the case for the wild type receptor (Zhang et al, 1999; reviewed in Kazi and Ronnstrand, 2019). Binding to GRB2 depends on phosphorylation of tyrosine residues 768, 955 and 969 (Masson et al, 2009). GRB2 may also be recruited indirectly by binding to receptor-bound PTPN11 or SHC, and some studies show that PTPN11 is required for activation of ERK signaling (Zhang et al, 1999; Marchetto et al, 1999; Heiss et al, 2006; reviewed in Kazi and Ronnstrand, 2019). These alternate mechanisms are not shown in this pathway.
Equation: GRB2 [cytosol] + p-6Y FLT3 extracellular domain, kinase domain and juxtamembrane domain mutant dimers [plasma membrane] => p-6Y FLT3 mutant dimers:GRB2 [plasma membrane]
Where:
  p-6Y FLT3 mutant dimers:GRB2 = complex of GRB2, p-6Y FLT3 extracellular domain, kinase domain and juxtamembrane domain mutant dimers
PMID: 10482988, 19438505, 10080542, 31066629, 16684964
Followed by: step 9, step 4

Step 4: FLT3 mutants:GRB2 bind GAB2
GRB2 recruits the adaptor GAB2 to activated FLT3 receptors (Zhang et al, 2000; Masson et al, 2009; Chonabayashi et al, 2013). Subsequent receptor-mediated phosphorylation of GAB2 results in recruitment of PI3K and PTPN11, leading to AKT and STAT signaling (Zhang et al, 2000; Masson et al, 2009; reviewed in Kazi and Ronnstrand, 2019). Activation of these pathways is more pronounced in ITD-containing FLT receptors than those bearing activating point mutations (reviewed in Kazi and Ronnstrand, 2019).
Equation: p-6Y FLT3 mutant dimers:GRB2 [plasma membrane] + GAB2 [cytosol] => p-6Y FLT3 mutant dimers:GRB2:GAB2 [plasma membrane]
Where:
  p-6Y FLT3 mutant dimers:GRB2:GAB2 = complex of p-6Y FLT3 mutant dimers:GRB2, GAB2
PMID: 23168613, 19438505, 11027663, 31066629
Followed by: step 7, step 5

Step 5: FLT3 mutants phosphorylate GAB2
GAB2 is phosphorylated by the activated FLT3 receptor. Phosphorylated GAB2 interacts with PTPN11 and the regulatory subunit of PI3K and promotes signaling through AKT and STAT5 (Zhang et al, 2000; Masson et al, 2009; Chonabayashi et al, 2013; reviewed in Kazi and Ronnstrand, 2019).
Equation: p-6Y FLT3 mutant dimers:GRB2:GAB2 [plasma membrane] + ATP [cytosol] => ADP [cytosol] + p-6Y FLT3 mutant dimers:GRB2:p-Y GAB2 [plasma membrane]
Catalysed by: p-6Y FLT3 mutant dimers:GRB2:GAB2 [plasma membrane], protein tyrosine kinase activity (active unit: p-6Y FLT3 ITD mutant dimers) (EC 2.7.10.2)
Where:
  p-6Y FLT3 mutant dimers:GRB2:p-Y GAB2 = complex of p-6Y FLT3 mutant dimers:GRB2, p-Y-GAB2
  p-Y-GAB2: with O4'-phospho-L-tyrosine
PMID: 23168613, 19438505, 11027663, 31066629
Followed by: step 6

Step 6: FLT3 mutants:GRB2:p-Y-GAB2 binds PTPN11
PTPN11 is involved in signaling downstream of activated FLT3 and may be involved in both the MAPK and STAT5 signaling pathways (Heiss et al, 2006; Zhang et al, 1999a, b; Zhang et al, 2000; Masson et al, 2009; Nabinger et al, 2013; Richine et al, 2016). PTPN11 recruitment is dependent on phosphorylation of FLT3 tyrosine residue Y599 and Y842 and may be mediated by binding to phosphorylated receptor-bound GAB2 (Heiss et al, 2006; Zhang et al, 2000; Kazi et al, 2017). Alternate models suggest that PTPN11 may bind directly to the phosphorylated receptor - these models are not mutually exclusive (reviewed in Kazi and Ronnstrand, 2019).
Equation: PTPN11 [cytosol] + p-6Y FLT3 mutant dimers:GRB2:p-Y GAB2 [plasma membrane] => p-6Y FLT3 mutant dimers:GRB2:p-Y GAB2:PTPN11 [plasma membrane]
Where:
  p-6Y FLT3 mutant dimers:GRB2:p-Y GAB2:PTPN11 = complex of p-6Y FLT3 mutant dimers:GRB2:p-Y GAB2, PTPN11
PMID: 19438505, 23103841, 10080542, 9918857, 11027663, 27256702, 31066629, 28271164, 16684964
Leads on, in another pathway, to: FLT3 ITD mutants bind STAT5 through GAB2:PTPN11 (in STAT5 activation downstream of FLT3 ITD mutants)

Step 7: FLT3 mutants recruit PIK3R1 through phosphorylated GAB2
FLT3 ITD mutants signal through the PI3K/AKT pathway in a GRB2-GAB2-dependent manner. As is the case for the wild-type receptor, FLT3 ITD-associated GAB2 is phosphorylated and recruits the p85 regulatory subunit of PI3K to the activated receptor (Masson et al, 2009; Zhang et al, 1999; Zhang et al, 2000). Other FLT3-interacting adaptor proteins have also been shown to bind to p85 and may additionally contribute to PI3K/AKT signaling downstream of FLT3; these alternate mechanisms are not shown in this pathway (reviewed in Kazi and Ronnstrand, 2019).
Equation: PIK3R1 [cytosol] + p-6Y FLT3 mutant dimers:GRB2:p-Y GAB2 [plasma membrane] => p-6Y FLT3 mutant dimers:GRB2:p-Y GAB2:PIK3R1 [plasma membrane]
Where:
  p-6Y FLT3 mutant dimers:GRB2:p-Y GAB2:PIK3R1 = complex of PIK3R1, p-6Y FLT3 mutant dimers:GRB2:p-Y GAB2
PMID: 19438505, 9918857, 11027663, 31066629
Followed by: step 8

Step 8: FLT3 mutants recruit PIK3CA through PIK3R1
The 110 kDa catalytic subunit of PI3K is recruited to the mutant FLT3 receptor through interaction with the p85 regulatory subunit, as is the case for the wild-type receptor. GAB2-mediated conformational changes in the p85 regulatory subunit stimulate interaction with p110, and promote PI3K/AKT signaling downstream of activated FLT3 (Zhang et al, 1999; Zhang et al, 2000; Masson et al, 2009; Mandelker et al, 2009; Burke et al, 2011; reviewed in Kazi and Ronnstrand, 2019).
Equation: p-6Y FLT3 mutant dimers:GRB2:p-Y GAB2:PIK3R1 [plasma membrane] + PIK3CA [cytosol] => p-6Y FLT3 ITD mutant dimers:GRB2:p-Y GAB2:PI3K [plasma membrane]
Where:
  p-6Y FLT3 ITD mutant dimers:GRB2:p-Y GAB2:PI3K = complex of p-6Y FLT3 mutant dimers:GRB2:p-Y GAB2:PIK3R1, PIK3CA
PMID: 19438505, 19805105, 9918857, 11027663, 21827948, 31066629

Step 9: FLT3 mutant dimers:GRB2 bind SOS1
SOS1 is presumed to be recruited to FLT3 receptors through interaction with GRB2, as is the case for the wild-type receptor (reviewed in Kazi and Ronnstrand, 2019). SOS is a nucleotide exchange factor for RAS and activates signaling through the RAS-RAF-MAPK pathway downstream of oncogenic FLT3 mutants (Zhang et al, 1999; Mizuki et al, 2000; Hayakawa et al, 2000; Voisset et al, 2010; Arora et al, 2011; reviewed in Kazi and Ronnstrand, 2019).
Equation: p-6Y FLT3 mutant dimers:GRB2 [plasma membrane] + SOS1 [cytosol] => p-6Y FLT3 mutant dimers:GRB2:SOS1 [plasma membrane]
Where:
  p-6Y FLT3 mutant dimers:GRB2:SOS1 = complex of GRB2, p-6Y FLT3 extracellular domain, kinase domain and juxtamembrane domain mutant dimers, SOS1
PMID: 10698507, 10080542, 21262971, 31066629, 11090077
Followed by: step 10

Step 10: FLT3 mutants:GRB2:SOS1-mediated nucleotide exchange on RAS
SOS1-mediated nucleotide exchange on RAS downstream of activated FLT3 mutants leads to stimulation of the MAP kinase signaling cascade (Mizuki et al, 2000; Hayakawa et al, 2000; Masson et al, 2009; reviewed in Kazi and Ronnstrand, 2019).
Equation: p21 RAS:GDP [plasma membrane] + GTP [cytosol] => GDP [cytosol] + p21 RAS:GTP [plasma membrane]
Catalysed by: p-6Y FLT3 mutant dimers:GRB2:SOS1 [plasma membrane], guanyl-nucleotide exchange factor activity (active unit: SOS1)
Where:
  p21 RAS:GDP = complex of GDP, mature p21 RAS
  mature p21 RAS = any of S-Farn-Me-PalmS KRAS4A, S-Farn-Me PalmS NRAS, S-Farn-Me-2xPalmS HRAS, S-Farn-Me KRAS4B
  S-Farn-Me-PalmS KRAS4A: with S-farnesyl-L-cysteine methyl ester at 186, S-palmitoyl-L-cysteine at 180
  S-Farn-Me PalmS NRAS: with S-farnesyl-L-cysteine methyl ester at 186, S-palmitoyl-L-cysteine at 181
  S-Farn-Me-2xPalmS HRAS: with S-farnesyl-L-cysteine methyl ester at 186, S-palmitoyl-L-cysteine at 181, S-palmitoyl-L-cysteine at 184
  S-Farn-Me KRAS4B: with S-farnesyl-L-cysteine methyl ester at 185
  p21 RAS:GTP = complex of GTP, mature p21 RAS
PMID: 10698507, 19438505, 31066629, 11090077

Members (sub-pathways included) (16): BCL2L1, CDKN1A, FLT3, GAB2, GRB2, HRAS, KRAS, NOX4, NRAS, PIK3CA, PIK3R1, PIM1, PTPN11, SOS1, STAT5A, STAT5B